Pathway figure: SphK1 and S1P signaling in colorectal carcinogenesis and progression
Paper: Targeting the Sphingosine Kinase/Sphingosine-1-Phosphate Signaling Axis in Drug Discovery for Cancer Therapy. Preeti Gupta, et al. Cancers (Basel). 2021 Apr;13(8):1898. PMC8071327, F5
Candidate Homo sapiens genes, from OCR of the figure and alias matching: STAT3, SPHK1, SKI, TNF

Caption: SphK1 and S1P signaling in colorectal carcinogenesis and progression. S1P produced by SphK1 results in the activation of NF-κB and IL-6/STAT3/AKT pathway intracellularly that prevents apoptosis, ultimately leading to cell transformation and angiogenesis in colitis-associated cancer and chronic intestinal inflammation, whereas signaling from S1PR1 maintains persistently activated STAT3 and up regulation of SphK, which contributes to the overall increase in S1P pool. Also, SphK inhibitors, SKI-II and FTY720 are known to suppress the progression of colon cancer.
